Dlgap1 (MGI:MGI:1346065)
Organism: Mus musculus
Type: Gene Ontology causal activity model

Annotated activities:
- Dlgap1 acts causally upstream of or within chemical synaptic transmission [author statement supported by traceable reference: PMID 9882498]
Other statements:
- Dlgap1 (located in postsynaptic density) [direct assay: PMID 17114649]
- Dlgap1 (located in synapse) [direct assay: PMID 15024750]